A compound

Properties:
* Formula: C25H40N2O6S
* Exact mass: 496.2607
* Mol weight: 496.66

Reactions:
* Leukotriene C4 + Amino acid <=> this compound + 5-L-Glutamyl amino acid (R03867, EC 2.3.2.2)
* this compound + H2O <=> Leukotriene E4 + Glycine (R05055, EC 2.3.2.-)
* Leukotriene C4 + H2O <=> this compound + L-Glutamate (R09875, EC 3.4.19.14)

Pathways:
* Arachidonic acid metabolism (map00590)
* Metabolic pathways (map01100)
* Neuroactive ligand-receptor interaction (map04080)
* Fc epsilon RI signaling pathway (map04664)
* Asthma (map05310)

Classification:
* Compounds with biological roles > Lipids > Eicosanoids > Leukotrienes
* Lipids > FA  Fatty acyls > FA03 Eicosanoids > FA0302 Leukotrienes

The compound described above: Leukotriene D4
KEGG compound C05951
Also called: LTD4

Cross-references:
* CAS: 73836-78-9
* PubChem: 8235
* LIPIDMAPS: LMFA03020006
* PDB-CCD: LTD[PDBj]
* NIKKAJI: J591.181H
